Pathway figure: TMEFF2 AND SARDH COOPERATE TO MODULATE ONE CARBON METABOLISM AND INVASION OF PROSTATE CANCER CELLS
Paper: TMEFF2 AND SARDH COOPERATE TO MODULATE ONE CARBON METABOLISM AND INVASION OF PROSTATE CANCER CELLS. Thomas Green, et al. Prostate. ;73(14):10.1002/pros.22706. PMC3878307, F1
Text mining of the figure suggests these Homo sapiens genes: DMGDH, GNMT, SARDH, TMEFF2, GLDC
Text mining of the figure suggests these Mus musculus genes: Dmgdh, Gnmt, Sardh, Tmeff2, Gldc

Caption: The enzymes and metabolites discussed in this study are indicated in this schematic. TMEFF2 is shown interacting with SARDH. Changes in the expression of TMEFF2 affect the activity and/or expression of some of the enzymes of this pathway, and ultimately its balance, possibly affecting the methylation potential of the cell (see text). Negative regulation of GNMT by CH3-THF and of CH3-THF formation by SAM is indicated by dotted lines. SAH: S-adenosyl-homocysteine; Hy: homocysteine. Other abbreviations are as described throughout the manuscript.
